Reaction: 2-demethylmenaquinone-8 + (S)-dihydroorotate = orotate + 2-demethylmenaquinol-8
Mass and charge balanced.
Compounds:
- 2-demethylmenaquinone-8 (MNXM2178; chebi:48455), C50H70O2, charge 0, SMILES CC(C)=CCC/C(C)=C/CC/C(C)=C/CC/C(C)=C/CC/C(C)=C/CC/C(C)=C/CC/C(C)=C/CC/C(C)=C/CC1=CC(=O)C2=CC=CC=C2C1=O
- (S)-dihydroorotate (MNXM252; chebi:30864), C5H5N2O4, charge -1, SMILES O=C1C[C@@H](C(=O)[O-])NC(=O)N1
- orotate (MNXM235; chebi:30839), C5H3N2O4, charge -1, SMILES O=C1C=C(C(=O)[O-])NC(=O)N1
- 2-demethylmenaquinol-8 (MNXM558; chebi:61873), C50H72O2, charge 0, SMILES CC(C)=CCC/C(C)=C/CC/C(C)=C/CC/C(C)=C/CC/C(C)=C/CC/C(C)=C/CC/C(C)=C/CC/C(C)=C/CC1=CC(O)=C2C=CC=CC2=C1O

The same reaction in each source database:
- ModelSEED: S-Dihydroorotate + 2-Demethylmenaquinone 8 = Orotate + 2-Demethylmenaquinol 8

Names: (S)-dihydroorotate:quinone oxidoreductase; (S)-dihydroorotate:(acceptor) oxidoreductase; (S)-dihydroorotate:acceptor oxidoreductase; DHOD (ambiguous); DHODH; DHODase (ambiguous); DHOdehase (ambiguous); DIHYDROOROTATE-DEHYDROGENASE-RXN.c.metaexp.CPD-12115_DEMETHYLMENAQUINONE; dihydroorotate dehydrogenase (quinone); dihydroorotate:ubiquinone oxidoreductase; DIHYDROOROTATE-DEHYDROGENASE-RXN.p.metaexp.CPD-12115_DEMETHYLMENAQUINONE
EC numbers: 1.3.5.2 (dihydroorotate dehydrogenase (quinone))
Source identifiers: ModelSEED rxn36697, ModelSEED rxn36701
MetaNetX MNXR181981
